unm_t32237 (ZFIN:ZDB-GENE-121114-7)
Organism: Danio rerio
Type: Gene Ontology causal activity model

Annotated activities:
- ZDB-GENE-121114-7 acts causally upstream of or within retina homeostasis [mutant phenotype: PMID 21079775]